Kpna2: innate immunity interactions
Curated in InnateDB. Organism: Mus musculus.

Eed physically associates with Kpna2 (physical association). coimmunoprecipitation, stem cell, embryo, PMID 24457600